Organism: Pseudomonas aeruginosa PAO1
Source: PAMDB

## Reactions of these enzymes among the pathway's metabolites
1. Glucosamine-1P + Acetyl-CoA => N-Acetyl-glucosamine 1-phosphate + Coenzyme A + Hydrogen ion; enzyme: Bifunctional protein glmU (glmU)

## Proteins
Bifunctional protein glmU (glmU, PA5552); Glucose-6-phosphate isomerase (pgi, PA4732); Glutamate racemase (murI, PA4662); Phosphoglucosamine mutase (glmM, PA4749); Phospho-N-acetylmuramoyl-pentapeptide-transferase (mraY, PA4415); UDP-N-acetylglucosamine 1-carboxyvinyltransferase (murA, PA4450); UDP-N-acetylglucosamine--N-acetylmuramyl-(pentapeptide) pyrophosphoryl-undecaprenol N-acetylglucosamine transferase (murG, PA4412); UDP-N-acetylmuramate--L-alanine ligase (murC, PA4411)

## Metabolites
D-Alanine; Adenosine diphosphate; L-Alanine; N-Acetyl-glucosamine 1-phosphate; Coenzyme A; Phosphate; Undecaprenyl diphosphate; NADP; NADPH; Pyrophosphate; Phosphoenolpyruvic acid; D-Glutamic acid; D-Alanyl-D-alanine; Uridine triphosphate; Uridine 5'-monophosphate; Uridine diphosphate-N-acetylglucosamine; Uridine 5'-diphosphate; Hydrogen Ion; Adenosine triphosphate; Sodium; L-Glutamine; Glucosamine-1P; Acetyl-CoA; L-Glutamic acid; Glucosamine 6-phosphate

Pathway: peptidoglycan biosynthesis I